CTNNAL1: innate immunity interactions
Curated in InnateDB. Organism: Homo sapiens.

- CREB1 physically associates with CTNNAL1 promoter (physical association; CTNNAL1 DNA). electrophoretic mobility supershift assay, epithelial cell of lung, lung, PMID 22359570
- LEF1 physically associates with CTNNAL1 promoter (physical association; CTNNAL1 DNA). electrophoretic mobility supershift assay, epithelial cell of lung, lung, PMID 22359570
- TFAP2A physically associates with CTNNAL1 promoter (physical association; CTNNAL1 DNA). electrophoretic mobility supershift assay, epithelial cell of lung, lung, PMID 22359570